EC 1.1.1.401: 2-dehydro-3-deoxy-L-rhamnonate dehydrogenase (NAD+) (BRENDA)
Synonyms: 2-dehydro-3-deoxy-L-rhamnonate dehydrogenase, 2-keto-3-deoxy-L-rhamnonate dehydrogenase, KDRDH, L-2-keto-3-deoxyrhamnonate-(4)-dehydrogenase, L-KDR dehydrogenase, LKDR 4-dehydrogenase, LRA5, Sulth 3557 protein, Sulth_3557, Vdis_1457
BRENDA pathways: degradation of hexoses
MetaCyc pathways: L-arabinose degradation V; L-rhamnose degradation III

Protein:
- LRA5 (Q1NEI6); Sphingomonas sp., Sphingomonas sp. SKA58 [Watanabe 2009]
- rhcE (D4GPB2); Haloferax volcanii, Haloferax volcanii ATCC 29605 [Reinhardt 2019]
- Sulth_3557 (P0DOW0); Sulfobacillus thermosulfidooxidans, Sulfobacillus thermosulfidooxidans AT-1 [Bae 2015]
- Vdis_1457 (E1QSX6); Vulcanisaeta distributa [Reinhardt 2019]

Natural substrates and products:
- 2-dehydro-3-deoxy-L-rhamnonate + NAD+ -> 2,4-didehydro-3-deoxy-L-rhamnonate + NADH + H+; Sphingomonas sp., Sphingomonas sp. SKA58, Sulfobacillus thermosulfidooxidans, Sulfobacillus thermosulfidooxidans AT-1, Haloferax volcanii, Vulcanisaeta distributa, Haloferax volcanii ATCC 29605 [Watanabe 2009, Bae 2015, Reinhardt 2019]

Substrates and products:
- enzyme shows low activity towards 2,3-butanediol (11% of the activity with 2-dehydro-3-deoxy-L-rhamnonate), and very little activity towards L-rhamnonate, 2-dehydro-3-deoxy-L-mannonate, L-lyxonate and L-mannonate. No substrates are: aldoses such as D-glucose, D-mannose, D-galactose, D-fructose, D-xylose, D-fucose, D-arabinose, D-lyxose, D-ribose, D-fucose, L-fucose, L-xylose, L-arabinose, L-sorbose, polyols such as sorbitol, mannitol, xylitol, amino acids such as L-threonine, L-serine, alcohols such as methanol, ethanol, 1-propanol, 2-propanol, 1-butanol, 1,2-propandiol, 1,3-propandiol, aldonates such as D-gluconate, D-galactonate, D-mannonate, D-arabinonate, D-lyxonate, D-xylonate, organic acids such as pyruvate, D-lactate, L-lactate, aldehydes such as D-lactaldehyde, L-lactaldehyde, acetaldehyde, DL-glyceraldehyde, glycolaldehyde; Sulfobacillus thermosulfidooxidans [Bae 2015]
- the enzyme shows less than 5% activity with L-rhamnonate, 2-dehydro-3-deoxy-L-mannonate, L-lyxonate, and L-mannonate. The enzyme does not show any detectable activity in the presence of NADP+; Sulfobacillus thermosulfidooxidans, Sulfobacillus thermosulfidooxidans AT-1 [Bae 2015]
- 2,3-butanediol + NAD+ -> ? (the enzyme also shows weak 2,3-butanediol dehydrogenase activity (11.3% compared to 2-dehydro-3-deoxy-L-rhamnonate)); Sulfobacillus thermosulfidooxidans, Sulfobacillus thermosulfidooxidans AT-1 [Bae 2015]
- 2-dehydro-3-deoxy-L-lyxonate + NAD+ -> 2,4-didehydro-3-deoxy-L-lyxonate + NADH + H+; Sphingomonas sp., Sphingomonas sp. SKA58 [Watanabe 2009]
- 2-dehydro-3-deoxy-L-mannonate + NAD+ -> 2,4-didehydro-3-deoxy-L-mannonate + NADH + H+; Sphingomonas sp., Sphingomonas sp. SKA58 [Watanabe 2009]
- 2-dehydro-3-deoxy-L-rhamnonate + NAD+ -> 2,4-didehydro-3-deoxy-L-rhamnonate + NADH + H+ (100% activity); Sulfobacillus thermosulfidooxidans, Sulfobacillus thermosulfidooxidans AT-1 [Bae 2015]

Cofactors:
- no detectable activity with NADP+; Sulfobacillus thermosulfidooxidans [Bae 2015]
- NAD+; Sphingomonas sp., Sulfobacillus thermosulfidooxidans, Vulcanisaeta distributa [Watanabe 2009, Bae 2015, Reinhardt 2019]
- NAD+ (the enzyme does not show activity with NADP+); Haloferax volcanii [Reinhardt 2019]

Metals and ions:
- activity is not significantly affected by the addition of 5 mM metal ions; Sulfobacillus thermosulfidooxidans [Bae 2015]
- the enzyme activity is not significantly affected by the addition of 5 mM Ca2+, Zn2+, Mg2+, Mn2+, Fe2+, Fe3+, and Ni2+; Sulfobacillus thermosulfidooxidans [Bae 2015]
- Co2+ (118.6% activity at 5 mM); Sulfobacillus thermosulfidooxidans [Bae 2015]
- Co2+ (5 mM, 118% of initial activity); Sulfobacillus thermosulfidooxidans [Bae 2015]

Inhibitors (-):
- EDTA (5 mM, 73% residual activity; 73.7% residual activity at 5 mM EDTA); Sulfobacillus thermosulfidooxidans [Bae 2015]
- EGTA (5 mM, 72% residual activity; 72.9% residual activity at 5 mM EGTA); Sulfobacillus thermosulfidooxidans [Bae 2015]

KM:
- 0.42 mM for NAD+ (at pH 9.5 and 50°C); Sulfobacillus thermosulfidooxidans [Bae 2015]
- 0.42 mM for NAD+ (pH 9.5, 50°C); Sulfobacillus thermosulfidooxidans [Bae 2015]
- 0.55 mM for NAD+ (42°C. pH 8.0); Haloferax volcanii [Reinhardt 2019]
- 0.646 mM for 2-dehydro-3-deoxy-L-rhamnonate (at pH 8.0 and 25°C); Sphingomonas sp. [Watanabe 2009]
- 0.66 mM for 2-dehydro-3-deoxy-L-rhamnonate (42°C. pH 8.0); Haloferax volcanii [Reinhardt 2019]
- 1.27 mM for 2-dehydro-3-deoxy-L-lyxonate (at pH 8.0 and 25°C); Sphingomonas sp. [Watanabe 2009]
- 1.9 mM for 2-dehydro-3-deoxy-L-mannonate (at pH 8.0 and 25°C); Sphingomonas sp. [Watanabe 2009]
- 2 mM for 2-dehydro-3-deoxy-L-rhamnonate (at pH 9.5 and 50°C); Sulfobacillus thermosulfidooxidans [Bae 2015]
- 2 mM for 2-dehydro-3-deoxy-L-rhamnonate (pH 9.5, 50°C); Sulfobacillus thermosulfidooxidans [Bae 2015]

kcat:
- 0.012 s-1 for 2-dehydro-3-deoxy-L-mannonate (at pH 8.0 and 25°C); Sphingomonas sp. [Watanabe 2009]
- 0.18 s-1 for 2-dehydro-3-deoxy-L-lyxonate (at pH 8.0 and 25°C); Sphingomonas sp. [Watanabe 2009]
- 0.86 s-1 for 2-dehydro-3-deoxy-L-rhamnonate (at pH 8.0 and 25°C); Sphingomonas sp. [Watanabe 2009]

kcat/KM:
- 0.0063 mM-1 s-1 for 2-dehydro-3-deoxy-L-mannonate (at pH 8.0 and 25°C); Sphingomonas sp. [Watanabe 2009]
- 0.145 mM-1 s-1 for 2-dehydro-3-deoxy-L-lyxonate (at pH 8.0 and 25°C); Sphingomonas sp. [Watanabe 2009]
- 1.35 mM-1 s-1 for 2-dehydro-3-deoxy-L-rhamnonate (at pH 8.0 and 25°C); Sphingomonas sp. [Watanabe 2009]

Specific activity:
- 0.78 µmol/min/mg (unpurified enzyme, at pH 9.0 and 50°C); Sulfobacillus thermosulfidooxidans [Bae 2015]
- 4.06 µmol/min/mg (after 5.1fold purification, at pH 9.0 and 50°C); Sulfobacillus thermosulfidooxidans [Bae 2015]
- 4.06 µmol/min/mg (pH 9.5, 50°C); Sulfobacillus thermosulfidooxidans [Bae 2015]

Function:
- malfunction (deletion mutant does not grow L-rhamnose); Haloferax volcanii [Reinhardt 2019]

Subunits:
- x * 25700, calculated from amino acid sequence; Sphingomonas sp. [Watanabe 2009]
- x * 30000, SDS-PAGE; Sphingomonas sp. [Watanabe 2009]
- homotetramer (4 * 46600, SDS-PAGE); Haloferax volcanii [Reinhardt 2019]

Molecular weight:
- 139000 Da (gel filtration); Haloferax volcanii [Reinhardt 2019]
- 25700 Da; Sphingomonas sp. [Watanabe 2009]
- 30000 Da (x * 30000, SDS-PAGE); Sphingomonas sp. [Watanabe 2009]

pH optimum:
- 9.5; Sulfobacillus thermosulfidooxidans [Bae 2015]

pH range:
- 7-11.5 (little or no activity below pH 7.0, at pH 11.5 the enzme shows 75% of the activity at pH 9.5); Sulfobacillus thermosulfidooxidans [Bae 2015]
- 8-11 (the enzyme has no or little activity at pH below 7.0, about 50% activity at pH 8.0, while the enzyme activity at pH 11.0 is about 75% of that obtained at pH 9.5); Sulfobacillus thermosulfidooxidans [Bae 2015]

Temperature optimum:
- 50 °C; Sulfobacillus thermosulfidooxidans [Bae 2015]
- 60 °C; Sulfobacillus thermosulfidooxidans [Bae 2015]

Temperature range:
- 40-80 °C (after 20 min incubation, the enzyme is stable at temperatures below 60°C, maintains 53.8% activity at 70°C, and is almost completely inactive at 80°C); Sulfobacillus thermosulfidooxidans [Bae 2015]

Thermal stability:
- 60 °C (20 min, stable); Sulfobacillus thermosulfidooxidans [Bae 2015]
- 70 °C (20 min, 53% residual activity); Sulfobacillus thermosulfidooxidans [Bae 2015]
- 80 °C (20 min, inactive); Sulfobacillus thermosulfidooxidans [Bae 2015]

Cloning:
- expressed in Escherichia coli DH5alpha cells; Sphingomonas sp., Sulfobacillus thermosulfidooxidans [Watanabe 2009, Bae 2015]
- expression in Escherichia coli rosetta; Vulcanisaeta distributa [Reinhardt 2019]
- homologous overexpression in Haloferax volcanii H1209; Haloferax volcanii [Reinhardt 2019]

Purification:
- Ni-NTA column chromatography and Q-Sepharose column chromatography; Sulfobacillus thermosulfidooxidans [Bae 2015]
- Ni-NTA column chromatography and Superdex 200 gel filtration; Sphingomonas sp. [Watanabe 2009]

Names used:
- 2-dehydro-3-deoxy-L-rhamnonate dehydrogenase; Sulfobacillus thermosulfidooxidans [Bae 2015]
- 2-keto-3-deoxy-L-rhamnonate dehydrogenase; Sulfobacillus thermosulfidooxidans, Haloferax volcanii, Vulcanisaeta distributa [Bae 2015, Reinhardt 2019]
- KDRDH; Sulfobacillus thermosulfidooxidans, Haloferax volcanii, Vulcanisaeta distributa [Bae 2015, Reinhardt 2019]
- L-2-keto-3-deoxyrhamnonate-(4)-dehydrogenase; Sphingomonas sp. [Watanabe 2009]
- L-KDR dehydrogenase; Sulfobacillus thermosulfidooxidans [Bae 2015]
- LKDR 4-dehydrogenase; Sphingomonas sp. [Watanabe 2009]
- LRA5; Sphingomonas sp. [Watanabe 2009]
- Sulth 3557 protein; Sulfobacillus thermosulfidooxidans [Bae 2015]
- Sulth_3557; Sulfobacillus thermosulfidooxidans [Bae 2015]
- Vdis_1457; Vulcanisaeta distributa [Reinhardt 2019]

References:
[Watanabe 2009] Watanabe, S.; Makino, K. Novel modified version of nonphosphorylated sugar metabolism-an alternative L-rhamnose pathway of Sphingomonas sp (2009), FEBS J., 276, 1554-1567.
[Bae 2015] Bae, J.; Kim, S.M.; Lee, S.B. Identification and characterization of 2-keto-3-deoxy-L-rhamnonate dehydrogenase belonging to the MDR superfamily from the thermoacidophilic bacterium Sulfobacillus thermosulfidooxidans: implications to L-rhamnose metabolism in archaea (2015), Extremophiles, 19, 469-478.
[Reinhardt 2019] Reinhardt, A.; Johnsen, U.; Schoenheit, P. L-Rhamnose catabolism in archaea (2019), Mol. Microbiol., 111, 1093-1108 .